A KEGG ortholog group

Pathways:
Bacterial secretion system (map03070)

Functional classification:
KEGG Orthology (KO) > Brite Hierarchies > Protein families: signaling and cellular processes > Secretion system
Secretion system > Type VI secretion system > Imp/Vas secretion system core components

This ortholog is type VI secretion system protein VasD.
KEGG ortholog K11906
Symbol: vasD, lip

Genes in model organisms:
Pseudomonas aeruginosa PAO1: PA0080, PA1666

Cross-references:
COG: COG3521
TC: 3.A.23.1

References:
Filloux A et al. The bacterial type VI secretion machine: yet another player for protein transport across membranes. Microbiology 154:1570-83 (2008) doi:10.1099/mic.0.2008/016840-0
Coulthurst SJ. The Type VI secretion system - a widespread and versatile cell targeting system. Res Microbiol 164:640-54 (2013) doi:10.1016/j.resmic.2013.03.017
